EC 4.2.3.8: casbene synthase (BRENDA)
Reaction: geranylgeranyl diphosphate = casbene + diphosphate
Class: Lyases > Carbon-oxygen lyases > Acting on phosphates
Synonyms: CASA163, casbene synthetase, CASD168, CSH, EC 4.6.1.7, TPS2
KEGG pathways: Biosynthesis of secondary metabolites; Diterpenoid biosynthesis
MetaCyc pathways: casbene biosynthesis

Protein in Ricinus communis: Hale variety, N5 variety; castor bean, unknown variety [Dueber 1978]; studied in [Lee 1981a, Lee 1981b, Hill 1996, Huang 1998a, Huang 1998b]; castor bean, unknown variety [Moesta 1985]; RCOM_1574350 (P59287) (RCOM_1574350 (P59287): cDNA nucleotide sequence, clone pCS7) [Mau 1994]; B9RHX4 (putative) [Kirby 2010]
Natural substrates and products in Ricinus communis: geranylgeranyl diphosphate -> casbene + diphosphate (regulation of phytoalexin biosynthesis, enzyme produces the antifungal diterpene casbene, a stress metabolite; product: diterpene phytoalexin, product of a single enzyme-catalyzed transformation) [Dueber 1978, Huang 1998b]; geranylgeranyl diphosphate -> casbene + diphosphate (regulation of phytoalexin biosynthesis, enzyme produces the antifungal diterpene casbene, a stress metabolite) [Lee 1981a, Lee 1981b, Moesta 1985, Mau 1994, Hill 1996, Huang 1998a]
Substrates and products in Ricinus communis: geranylgeranyl diphosphate -> casbene + diphosphate [Dueber 1978, Lee 1981a, Lee 1981b, Moesta 1985, Mau 1994, Hill 1996, Huang 1998a, Huang 1998b]; geranylgeranyl diphosphate -> casbene + diphosphate (product: plus neocembrene, approximately 3% of the casbene product) [Kirby 2010]
Metals and ions in Ricinus communis: Mg2+ (highly dependent on, maximal stimulation of the activity above 5 mM, Mn2+ is much less effective) [Dueber 1978]
Activators (+) in Ricinus communis: Rhizpus stolonifer polygalcturonase (elicitor, stimulates germinating seedlings to produce casbene synthetase activity) [Lee 1981a, Lee 1981b]
Inhibitors (-) in Ricinus communis: Mn2+ (above 0.2 mM) [Dueber 1978]; 10 mM iodoacetamide is not inhibitory, SKF525A, N,N-dimethylaminoethyl-2,2-diphenylpentanoate and the growth retardant Amo-1618, 2'-isopropyl-4'-(trimethylammonium chloride)-5'-methylphenyl piperidine-1-carboxylate are ineffective inhibitors [Dueber 1978]; N-ethylmaleimide (activity is inhibited by 50%) [Dueber 1978]; Tributyl-2,4-dichlorobenzylphosphonium chloride (phosphonD, growth retardant, inhibits the activity by 55%) [Dueber 1978]
KM in Ricinus communis: 0.0019 mM for geranylgeranyl diphosphate (pH 9.0, 30°C) [Dueber 1978]; 0.00176 mM for geranylgeranyl diphosphate (pH 7.5, 30°C) [Hill 1996]; 0.0031 mM for geranylgeranyl diphosphate (pH 8.5, 30°C, wild-type) [Huang 1998a]; 0.0032 mM for geranylgeranyl diphosphate (pH 8.5, 30°C, mutants Q359E and H131Q) [Huang 1998a]; 0.0033 mM for geranylgeranyl diphosphate (pH 8.5, 30°C, mutants H171Q and C519W) [Huang 1998a]; 0.0034 mM for geranylgeranyl diphosphate (pH 8.5, 30°C, mutant H294Q) [Huang 1998a]; 0.0125 mM for geranylgeranyl diphosphate (pH 8.5, 30°C, mutant Q356E) [Huang 1998a]; 0.032 mM for geranylgeranyl diphosphate (pH 8.5, 30°C, mutant Q355E) [Huang 1998a]
kcat in Ricinus communis: 0.03 s-1 for geranylgeranyl diphosphate (pH 8.5, 30°C, mutant Q355E) [Huang 1998a]; 0.04 s-1 for geranylgeranyl diphosphate (pH 8.5, 30°C, mutant Q356E) [Huang 1998a]; 0.2 s-1 for geranylgeranyl diphosphate (pH 8.5, 30°C, mutants Q359E and H294Q) [Huang 1998a]; 0.21 s-1 for geranylgeranyl diphosphate (pH 8.5, 30°C, mutant H131Q) [Huang 1998a]; 0.23 s-1 for geranylgeranyl diphosphate (pH 8.5, 30°C, wild-type and mutant C519W) [Huang 1998a]; 0.24 s-1 for geranylgeranyl diphosphate (pH 8.5, 30°C, mutants H171Q) [Huang 1998a]
Specific activity in Ricinus communis: 0.0437 µmol/min/mg [Dueber 1978]; 0.25 µmol/min/mg [Moesta 1985]; 0.0026 µmol/min/mg (recombinant enzyme) [Hill 1996]; 0.359 µmol/min/mg (recombinant enzyme) [Huang 1998a]
Localisation in Ricinus communis: cytoplasm [Dueber 1978]; proplastid [Hill 1996]
Source tissue in Ricinus communis: seedling (infected with the fungus Rhizpus stolonifer, no detectable levels of casbene synthetase mRNA in healthy seedlings) [Dueber 1978, Moesta 1985]; seedling [Lee 1981a, Lee 1981b, Mau 1994, Hill 1996, Huang 1998b]
Variants in Ricinus communis: C519W (site-directed mutagenesis) [Huang 1998a]; H131Q (site-directed mutagenesis) [Huang 1998a]; H171Q (site-directed mutagenesis) [Huang 1998a]; H294Q (site-directed mutagenesis) [Huang 1998a]; Q355E (site-directed mutagenesis) [Huang 1998a]; Q356E (site-directed mutagenesis) [Huang 1998a]; Q359E (site-directed mutagenesis) [Huang 1998a]
Subunits in Ricinus communis: monomer (1 * 59000, SDS-PAGE) [Moesta 1985, Hill 1996]
Molecular weight in Ricinus communis: 53000 Da (native enzyme, gel filtration) [Dueber 1978, Moesta 1985]; 59000 Da (1 * 59000, SDS-PAGE) [Moesta 1985, Hill 1996]; 68960 Da (predicted from cDNA sequence) [Mau 1994]
pH optimum in Ricinus communis: 7.5-9 (half-maximal activity at pH 6.0 and 9.8) [Dueber 1978]
pH range in Ricinus communis: 6-9.8 (half-maximal activity at pH 6.0 and 9.8) [Dueber 1978]
Cloning in Ricinus communis: cDNA clone pCS7 [Mau 1994]; cloned, expressed and overproduced in Escherichia coli [Hill 1996, Huang 1998a]
Purification in Ricinus communis: partial [Dueber 1978]; recombinant enzyme [Hill 1996, Huang 1998a]
Application in Ricinus communis: agriculture (plant disease resistance macrocyclic diterpene hydrocarbons formed in response to fungal attack, antibiotic properties of phytoalexins as hypersensitive response of plants to invasion by potentially pathogenic microorganisms) [Lee 1981a]; agriculture [Huang 1998b]; synthesis (overexpression of truncated protein in Saccharomyces cerevisiae demonstrates casbene production up to 26 mg/l) [Kirby 2010]
Names used in Ricinus communis: TPS2 [Kirby 2010]

Protein in Jatropha curcas: JcCSH (I7HHH7) [Nakano 2012]; A0A0M4MTQ9, JcCSH (I7HHH7) [Li 2016]
Natural substrates and products in Jatropha curcas: geranylgeranyl diphosphate -> casbene + diphosphate [Li 2016]
Substrates and products in Jatropha curcas: no activity with farnesyl diphosphate and geranyl diphosphate [Li 2016]
Function in Jatropha curcas: malfunction (down-regulating casbene synthase effectively reduces phorbol ester biosynthesis) [Li 2016]
Expression in Jatropha curcas: up-regulated (the enzyme is ubiquitously expressed with higher level of transcription during the late stages of seed development) [Li 2016]
Localisation in Jatropha curcas: chloroplast (sequence comtains a chloroplast transit peptide) [Nakano 2012]
Source tissue in Jatropha curcas: fruit (flesh of developing fruit) [Nakano 2012]; leaf (mature leaf) [Nakano 2012]; no expression in seed [Nakano 2012]; seedling [Nakano 2012]; inflorescence [Li 2016]; leaf [Li 2016]; seed [Li 2016]
Subunits in Jatropha curcas: x * 100000, SDS-PAGE [Li 2016]
Cloning in Jatropha curcas: expressed in Escherichia coli [Li 2016]
Names used in Jatropha curcas: CSH [Nakano 2012]; CASA163 [Li 2016]; CASD168 [Li 2016]

Protein in Euphorbia esula: D3JYA2 [Kirby 2010]
Substrates and products in Euphorbia esula: geranylgeranyl diphosphate -> casbene + diphosphate (product: plus neocembrene, approximately 3% of the casbene product) [Kirby 2010]
Application in Euphorbia esula: synthesis (overexpression of truncated protein in Saccharomyces cerevisiae demonstrates casbene production but also high levels of nerolidol and farnesol and mevalonate) [Kirby 2010]
Names used in Euphorbia esula: TPS2 [Kirby 2010]

Protein in Triadica sebifera: D3JYA1 [Kirby 2010]
Substrates and products in Triadica sebifera: geranylgeranyl diphosphate -> casbene + diphosphate (product: plus neocembrene, approximately 3% of the casbene product) [Kirby 2010]
Application in Triadica sebifera: synthesis (overexpression of truncated protein in Saccharomyces cerevisiae demonstrates casbene production up to 30 mg/l) [Kirby 2010]
Names used in Triadica sebifera: TPS2 [Kirby 2010]

Protein in Nicotiana benthamiana: studied in [Brückner 2013]
Application in Nicotiana benthamiana: analysis (optimized Agrobacterium-mediated transient expression assay in Nicotiana benthamiana for plant diterpene synthase expression and product analysis. Expression of casbene synthases leads to the accumulation of diterpenes within 3 days of infiltration and with a maximum at 5 days. Over 50% of the products aere exported onto the leaf surface for structure elucidation of unknown diterpenes) [Brückner 2013]; synthesis (optimized Agrobacterium-mediated transient expression assay in Nicotiana benthamiana for plant diterpene synthase expression and product analysis. Expression of casbene synthases leads to the accumulation of diterpenes within 3 days of infiltration and with a maximum at 5 days. Over 50% of the products aere exported onto the leaf surface for structure elucidation of unknown diterpenes) [Brückner 2013]

References:
[Dueber 1978] Dueber, M.T.; Adolf, W.; West, C.A. Biosynthesis of diterpene phytoalexin casbene: partial purification and characterization of casbene synthetase from Rhizinus communis (1978), Plant Physiol., 62, 598-603.
[Lee 1981a] Lee, S.C.; West, C.A. Polygalacturonase from Rhizopus stolonifer, an elicitor of casbene synthetase activity in castor bean (Ricinus communis L.) seedlings (1981), Plant Physiol., 67, 633-639.
[Lee 1981b] Lee, S.C.; West, C.A. Properties of Rhizopus stolonifer polygalacturonase, an elicitor of casbene synthetase activity in castor bean (Ricinus communis L.) seedlings (1981), Plant Physiol., 67, 640-645.
[Moesta 1985] Moesta, P.; West, C.A. Casbene synthetase: regulation of phytoalexin biosynthesis in Ricinus communis L. seedlings. Purification of casbene synthetase and regulation of its biosynthesis during elicitation (1985), Arch. Biochem. Biophys., 238, 325-333.
[Mau 1994] Mau, C.J.D.; West, C.A. Cloning of casbene synthase cDNA: evidence for conserved structural features among terpenoid cyclases in plants (1994), Proc. Natl. Acad. Sci. USA, 91, 8497-8501.
[Hill 1996] Hill, A.M.; Cane, D.E.; Mau, C.J.; West, C.A. High level expression of Ricinus communis casbene synthase in Escherichia coli and characterization of the recombinant enzyme (1996), Arch. Biochem. Biophys., 336, 283-289.
[Huang 1998a] Huang, K.; Huang, Q.; Scott, A.I. Overexpression, single-step purification, and site-directed mutagenetic analysis of casbene synthase (1998), Arch. Biochem. Biophys., 352, 144-152.
[Huang 1998b] Huang, Q.; Huang, K.; Scott, A.I. Enzymic syntheses of 13C-enriched geranylgeranyl diphosphate and casbene from 13C-labeled isopentenyl diphosphate (1998), Tetrahedron Lett., 39, 2033-2036.
[Kirby 2010] Kirby, J.; Nishimoto, M.; Park, J.G.; Withers, S.T.; Nowroozi, F.; Behrendt, D.; Rutledge, E.J.; Fortman, J.L.; Johnson, H.E.; Anderson, J.V.; Keasling, J.D. Cloning of casbene and neocembrene synthases from Euphorbiaceae plants and expression in Saccharomyces cerevisiae (2010), Phytochemistry, 71, 1466-1473.
[Nakano 2012] Nakano, Y.; Ohtani, M.; Polsri, W.; Usami, T.; Sambongi, K.; Demura, T. Characterization of the casbene synthase homolog from Jatropha (Jatropha curcas L.) (2012), Plant Biotechnol., 29, 185-189.
[Brückner 2013] Brückner, K.; Tissier, A. High-level diterpene production by transient expression in Nicotiana benthamiana (2013), Plant Methods, 9, 46.
[Li 2016] Li, C.; Ng, A.; Xie, L.; Mao, H.; Qiu, C.; Srinivasan, R.; Yin, Z.; Hong, Y. Engineering low phorbol ester Jatropha curcas seed by intercepting casbene biosynthesis (2016), Plant Cell Rep., 35, 103-114 .